Automatic matches of the figure's words to Homo sapiens gene names (unchecked): SIK1, CTNNB1, LEF1, TCF4

Caption: SIK1 inhibits tumor cell EMT by suppressing β-catenin signaling pathway and the expression of Twist 1. (1) In hepatocellular carcinoma, SIK1 phosphorylates SMRT, which forms complex withβ-catenin thereby inhibiting Twist1-associated EMT. Twist 1 could also negatively control the expression of SIK1 by binding to the E-box motif of the SIK1 promoter. (2) In gastric adenocarcinoma, SIK1 prevents tumor cell EMT by inducing the cytosolic translocation of HDAC, which in turn reduces the activity of β-catenin signaling pathway and blocks the tumor metastasis. Dashed arrow: This process was identified in human Uterine Fibroid, which is waiting for further verification in gastric adenocarcinoma cells. SIKs, salt inducible kinases; EMT, epithelial-mesenchymal transition; LKB1, liver kinase B1; SMRT, silencing mediator of retinoic acid and thyroid hormone receptor; HDAC, histone deacetylase; TBL1, transducing β-like protein 1; TBLR1, TBL1-related protein; NCoR, nuclear receptor corepressor
Paper: Roles of salt-inducible kinases in cancer (Review). Shenghui Feng, et al. Int J Oncol. 2023 Nov;63(5). PMC10546379, F4
Pathway figure: SIK1 inhibits tumor cell EMT by suppressing Beta-catenin signaling pathway and the expression of Twist 1
